Organism: Staphylococcus aureus subsp. aureus N315
Source: RegPrecise 3
Regulator type: RNA regulatory element
Size: 6 genes in 4 operons
Method: comparative genomics reconstruction; positions are relative to the first gene's start codon

Regulated operons:
Operon metX
  Element: TCTTATTGTGAGAAG... at -136 (score 69.4)
  metX (SA0011): Homoserine O-acetyltransferase (EC 2.3.1.31)
Operon metT
  Element: TCACTTATCTAGAGA... at -107 (score 76.1)
  metT (SA2117): Methionine transporter MetT
Operon metK
  Element: TCTCTTATCCTGAGT... at -218 (score 79.2)
  metK (SA1608): S-adenosylmethionine synthetase (EC 2.5.1.6)
Operon metN-metP-metQ
  Element: TCTTATCGAGAGTGG... at -191 (score 85.7)
  metN (SA0769): Methionine ABC transporter ATP-binding protein
  metP (SA0770): Methionine ABC transporter permease protein
  metQ (SA0771): Methionine ABC transporter substrate-binding protein

Regulon: SAM regulon
Biological process: Methionine biosynthesis
Effector: S-adenosylmethionine
Regulator family: RF00162
Regulog: SAM - Staphylococcaceae
